Poly Adenosine Diphosphate Ribose
Rattus norvegicus, Comparative Toxicogenomics Database, MeSH D011064

Interactions in context:
- 5-chloro-2-(3-(4-phenyl-3,6-dihydro-1(2H)-pyridinyl)propyl)-4(3H)-quinazolinone inhibits the reaction [PARP1 protein results in increased abundance of Poly Adenosine Diphosphate Ribose] (PMID 15075382)
- [INO 1001 results in decreased activity of PARP1 protein] which results in decreased abundance of Poly Adenosine Diphosphate Ribose (PMID 15829224)
- [N-(oxo-5,6-dihydrophenanthridin-2-yl)-N,N-dimethylacetamide hydrochloride results in decreased activity of PARP1 protein] which results in decreased abundance of Poly Adenosine Diphosphate Ribose (PMID 15829224)
- PARP1 protein results in increased abundance of Poly Adenosine Diphosphate Ribose (PMID 15075382)

Effects on cell and tissue processes:
- 5-chloro-2-(3-(4-phenyl-3,6-dihydro-1(2H)-pyridinyl)propyl)-4(3H)-quinazolinone inhibits the reaction [[[Oxygen deficiency co-treated with Blood Glucose deficiency] results in increased positive regulation of NAD+ ADP-ribosyltransferase activity] which results in increased abundance of Poly Adenosine Diphosphate Ribose], in Cerebral Cortex (PMID 15075382)
- [endotoxin, Escherichia coli results in increased positive regulation of NAD+ ADP-ribosyltransferase activity] which results in increased abundance of Poly Adenosine Diphosphate Ribose, in Lung (PMID 12006805)
- N-(oxo-5,6-dihydrophenanthridin-2-yl)-N,N-dimethylacetamide hydrochloride inhibits the reaction [[endotoxin, Escherichia coli results in increased positive regulation of NAD+ ADP-ribosyltransferase activity] which results in increased abundance of Poly Adenosine Diphosphate Ribose], in Lung (PMID 12006805)
- N-(oxo-5,6-dihydrophenanthridin-2-yl)-N,N-dimethylacetamide hydrochloride inhibits the reaction [[Potassium Dichromate results in increased positive regulation of NAD+ ADP-ribosyltransferase activity] which results in increased abundance of Poly Adenosine Diphosphate Ribose], in Kidney (PMID 18331393)
- [[Oxygen deficiency co-treated with Blood Glucose deficiency] results in increased positive regulation of NAD+ ADP-ribosyltransferase activity] which results in increased abundance of Poly Adenosine Diphosphate Ribose, in Cerebral Cortex (PMID 15075382)
- [[Oxygen deficiency co-treated with Blood Glucose deficiency] results in increased positive regulation of NAD+ ADP-ribosyltransferase activity] which results in increased abundance of Poly Adenosine Diphosphate Ribose, in Corpus Striatum (PMID 15075382)
- [Potassium Dichromate results in increased positive regulation of NAD+ ADP-ribosyltransferase activity] which results in increased abundance of Poly Adenosine Diphosphate Ribose, in Kidney (PMID 18331393)
